Cldn25 (MGI:MGI:3642767)
GO-CAM causal activity model. Organism: Mus musculus.

Annotated activities:
- Cldn25 has no recorded biological process [no data found: GO_REF:0000015]
- Cldn25 has no recorded molecular function [no data found: GO_REF:0000015]
Other statements:
- Cldn25 (located in apical plasma membrane) [direct assay: PMID 21276448]